Pathway figure: Stages and pathways involved in staphylococcal biofilm development
Paper: Staphylococcal Biofilms: Challenges and Novel Therapeutic Perspectives. Christian Kranjec, et al. Antibiotics (Basel). 2021 Feb;10(2):131. PMC7911828, Figure 1

Caption: Stages and pathways involved in staphylococcal biofilm development. (A–C) During the attachment stage, an initial population of staphylococcal cells adhere onto a surface via (A) surface proteins, (B) teichoic acids and/or (C) eDNA released from cells, the latter due to cell lysis mediated by peptidoglycan hydrolases like AtlA/E and Sle1.(D–E) The maturation stage is mediated by intercellular adhesion, which allows the formation of multiple cell layers and the increase of the biofilm cell population. Intercellular adhesion is made via (D) a polysaccharide-dependent or (E) polysaccharide-independent pathway. The former involves homophilic or heterophilic protein-protein interactions by surface proteins (i) or amyloid fibers (ii). Certain surface proteins are processed by proteases to remove part of it, allowing the protein to polymerise into a fiber to reach a neighboring cell. The polysaccharide-dependent pathway is mediated by the icaADBC locus, which is responsible for the synthesis of β-1,6-N-acetylglucosaminoglycan (PIA/PNAG - grey hexagons). Then, PNAG chains are translocated to the outside of the cells, probably by IcaC, and deacetylated (red hexagons) by IcaB. (F,G) During the dispersion stage, cells are released from the biofilm. It has been suggested that the nuclease Nuc (F) participates in the degradation of eDNA during this stage. In addition, the accessory gene regulatory (agr) system (G) also plays a role during dispersion (please see the main text for details). (H,I) Examples of how the expression of selected genes affects S. aureus biofilms, imaged by confocal microscopy. Effects on S. aureus NCTC8325–4 biofilm formation when the genes tarA and tarO were depleted by using CRISPR interference (H), and on S. aureus JE by Δatl mutation (I). Biofilms were stained using a LIVE/DEAD kit. Green fluorescence indicates live cells, while red fluorescence indicates dead cells. Scale bar: 10 µm.
